Relations of Homo sapiens PLCXD1 in Comparative Toxicogenomics Database, through Pathway Commons
Pathway Commons computed the links between genes from records about chemicals. Many just mean that two genes share a chemical or a treatment in the cited papers.

PLCXD1 has its expression controlled by PPARG [PMID 16197558].
PLCXD1 is affected by (-)-demecolcine [PMID 23649840]; 2-methylcholine [PMID 21179406]; 4,4'-sulfonyldiphenol [PMID 27685785]; Arsenic Trioxide [PMID 20458559]; Enterolactone [PMID 19167446]; Lactic Acid [PMID 30851411]; Licochalcone B [PMID 33647349]; O-methyleugenol [PMID 32234424]; Rosiglitazone [PMID 25572481]; Vincristine [PMID 23649840]; all-trans-retinoic acid [PMID 21934132, 33167477]; benzo[a]pyrene [PMID 26238291, 32234424]; butan-1-ol [PMID 29432896]; butanal [PMID 26079696]; cadmium atom [PMID 35301059]; ciglitazone [PMID 16197558]; coumestrol [PMID 19167446]; dexamethasone [PMID 25047013, 34464682]; diallyl trisulfide [PMID 34995734]; dicrotophos [PMID 28302478]; doxorubicin [PMID 29803840]; ethanol [PMID 29432896]; gallic acid [PMID 34408198]; hydroquinone [PMID 31256213]; methotrexate [PMID 17400583, 24449571].
PLCXD1 is affected by nickel sulfate [PMID 22714537]; perfluorononanoic acid [PMID 32588087]; perfluorooctane-1-sulfonic acid [PMID 32588087]; potassium chromate [PMID 22714537]; quercetin [PMID 30152185]; sodium arsenite [PMID 28595984, 29301061, 34032870]; sunitinib [PMID 31533062]; valproic acid [PMID 29154799].